Curated chemical-gene interactions, Comparative Toxicogenomics Database
Organism: Mus musculus

Effects on cell and tissue processes:
- the compound results in decreased feeding behavior (PMID 30558454)

Compound: DE-EDCP (MeSH C000633464)
